Example of automatic reasoning with Protégé
Converting disease maps into heavyweight ontologies: general methodology and application to Alzheimer’s disease. Vincent Henry, et al. Database (Oxford). 2021;2021:baab004. PMC7937031, F3

Example of automatic reasoning with Protégé. Asserted axioms are shown in uncolored lines and inferred axioms are highlighted in yellow. Following automatic reasoning, SFRP-WNT heterodimer association is classified as subclass of the ‘protein complex formation’ (a*) and ‘reaction involved in WNT signaling pathway’ classes (b*), thus it inherits the component_process_of ‘WNT_signaling pathway’ property (b**).

Possible Homo sapiens genes, matched automatically to the figure's text: WNT1, WNT5A, WNT6, WNT7A, WNT8A, WNT8B, WNT10B, WNT2B, WNT16, WNT2, WNT3, WNT7B, WNT11, WNT9A, WNT9B, WNT4, WNT10A, WNT5B, WNT3A
